Bbs10 mouse PMID:36125046
Organism: Mus musculus
Type: Gene Ontology causal activity model

Activities:
1. activity of Bbs10 [mutant phenotype: PMID 36125046]
   occurs in: retina outer nuclear layer [PMID 36125046]
   is causally upstream of or within retina development in camera-type eye [mutant phenotype: PMID 36125046]
2. activity of Bbs10 [mutant phenotype: PMID 36125046]
   is causally upstream of or within retinal rod cell differentiation [mutant phenotype: PMID 36125046]
3. activity of Bbs10 [mutant phenotype: PMID 36125046]
   is causally upstream of or within cone retinal bipolar cell differentiation [mutant phenotype: PMID 36125046]
4. activity of Bbs10 [mutant phenotype: PMID 36125046]
   is causally upstream of or within visual perception [mutant phenotype: PMID 36125046]

Gene products: Bbs10